Organism: Prochlorococcus marinus subsp. pastoris (strain CCMP1986 / NIES-2087 / MED4)

Member: Elongation factor P, gene efp (PMM0026), UniProt Q7V3P5
  Location: Cytoplasm
  Function: Involved in peptide bond synthesis. Stimulates efficient translation and peptide-bond synthesis on native or reconstituted 70S ribosomes in vitro. Probably functions indirectly by altering the affinity of the ribosome for aminoacyl-tRNA, thus increasing their reactivity as acceptors for peptidyl transferase.
  Evidence for the pathway: by sequence model

Pathway: polypeptide chain elongation (protein biosynthesis) in Prochlorococcus marinus subsp. pastoris (strain CCMP1986 / NIES-2087 / MED4).
